MNXR162879: Triacylglycerol acylhydrolase (16:0/16:1(9Z)/16:1(9Z))

Reaction: 1,2-Diacyl-sn-glycerol(16:0/16:1(9Z)) + (9Z)-hexadecenoate = Triacylglycerol (16:0/16:1(9Z)/16:1(9Z)) + H2O
Not balanced or not checked.
Compounds:
- 1,2-Diacyl-sn-glycerol(16:0/16:1(9Z)) (MNXM1091511; biggM:12dgr1601619Z)
- (9Z)-hexadecenoate (MNXM1107900; chebi:32372), C16H29O2, charge -1, SMILES CCCCCC/C=C\CCCCCCCC(=O)[O-]
- Triacylglycerol (16:0/16:1(9Z)/16:1(9Z)) (MNXM1094177; biggM:tag1601619Z1619Z)
- H2O (WATER; mnx:WATER), H2O, charge 0, SMILES [H]O[H]

The same reaction in each source database:
- BiGG TAGAH_PALM_HDE_HDE_c (Triacylglycerol acylhydrolase (16:0/16:1(9Z)/16:1(9Z))): H+ + Hexadecenoate (n-C16:1) + 1,2-Diacyl-sn-glycerol(16:0/16:1(9Z)) = H2O H2O + Triacylglycerol (16:0/16:1(9Z)/16:1(9Z))
